septin 3/9/12
KEGG ortholog K16938
Symbol: SEPT3_9_12

Pathways
  Bacterial invasion of epithelial cells (map05100)
  Shigellosis (map05131)

Diseases
  Hereditary neuralgic amyotrophy (H01131)
  Spermatogenic failure (H01282)

Functional classification
  KEGG Orthology (KO) > Brite Hierarchies > Protein families: signaling and cellular processes > Cilium and associated proteins
  KEGG Orthology (KO) > Brite Hierarchies > Protein families: signaling and cellular processes > Cytoskeleton proteins
  KEGG Orthology (KO) > Brite Hierarchies > Protein families: signaling and cellular processes > Exosome
  Cilium and associated proteins > Motile cilia and associated proteins > Sperm associated proteins
  Cytoskeleton proteins > Eukaryotic cytoskeleton proteins > Septins > Septins > Group 1
  Exosome > Exosomal proteins > Exosomal proteins of haemopoietic cells  (B-cell, T-cell, DC-cell, reticulocyte, and mast cell)

Genes in model organisms
  Homo sapiens (human): SEPTIN9, SEPTIN12, SEPTIN3
  Mus musculus (house mouse): Septin3, Septin9, Septin12
  Saccharomyces cerevisiae (budding yeast): CDC10
  Rattus norvegicus (rat): Septin12, Septin3, Septin9
  Danio rerio (zebrafish): septin9a, septin9b, septin3, septin12
  Schizosaccharomyces pombe (fission yeast): spn2

References
  Mostowy S et al. Septins regulate bacterial entry into host cells. PLoS One 4:e4196 (2009) doi:10.1371/journal.pone.0004196
  An H et al. Requirements of fission yeast septins for complex formation, localization, and function. Mol Biol Cell 15:5551-64 (2004) doi:10.1091/mbc.E04-07-0640
